Curated chemical-gene interactions, Comparative Toxicogenomics Database
Organism: Rattus norvegicus

The compound results in increased expression of protein:
- Becn1 (PMID 32470352)

Interactions in context:
- the compound inhibits the reaction [[sodium arsenite co-treated with Lipopolysaccharides] results in increased expression of ACTA2 protein] (PMID 35963424)
- the compound inhibits the reaction [Acrolein results in increased cleavage of CASP1 protein] (PMID 31639409)
- the compound inhibits the reaction [[Arsenic Trioxide co-treated with Lipopolysaccharides] results in increased cleavage of CASP1 protein] (PMID 30660605)
- the compound inhibits the reaction [Dextran Sulfate results in increased expression of CASP1 protein] (PMID 32470352)
- the compound inhibits the reaction [Particulate Matter results in increased expression of CASP1 protein] (PMID 38237716)
- the compound inhibits the reaction [[sodium arsenite results in increased abundance of Arsenic] which results in increased cleavage of CASP1 protein] (PMID 39657381)
- the compound inhibits the reaction [sodium arsenite results in increased expression of CASP1 protein] (PMID 38564859)
- the compound inhibits the reaction [[Zearalenone co-treated with Lipopolysaccharides] results in increased expression of CASP1 protein modified form] (PMID 31586597)
- the compound promotes the reaction [celastrol inhibits the reaction [Dextran Sulfate results in increased expression of CASP1 protein]] (PMID 32470352)
- the compound inhibits the reaction [sphingosine 1-phosphate results in increased expression of COL1A1 protein] (PMID 37169277)
- the compound inhibits the reaction [sodium arsenite results in increased expression of COL3A1 protein] (PMID 38564859)
- the compound inhibits the reaction [sodium arsenite results in increased expression of COL4A1 protein] (PMID 38564859)
- the compound inhibits the reaction [sphingosine 1-phosphate results in increased expression of FN1 protein] (PMID 37169277)
- the compound inhibits the reaction [[sodium arsenite results in increased abundance of Arsenic] which results in decreased expression of GCK protein] (PMID 39657381)
- the compound inhibits the reaction [sodium arsenite results in increased expression of GSDMD protein] (PMID 38564859)
- celastrol promotes the reaction [the compound inhibits the reaction [Dextran Sulfate results in increased expression of IL18 protein]] (PMID 32470352)
- the compound inhibits the reaction [Dextran Sulfate results in increased expression of IL18 protein] (PMID 32470352)
- the compound inhibits the reaction [Particulate Matter results in increased expression of IL18 protein] (PMID 38237716)
- the compound inhibits the reaction [[sodium arsenite results in increased abundance of Arsenic] which results in increased expression of IL18 protein] (PMID 39657381)
- the compound inhibits the reaction [sodium arsenite results in increased expression of IL18 protein] (PMID 38564859)
- the compound inhibits the reaction [sphingosine 1-phosphate results in increased expression of IL18 protein] (PMID 37169277)
- the compound promotes the reaction [celastrol inhibits the reaction [Dextran Sulfate results in increased expression of IL18 protein]] (PMID 32470352)
- celastrol promotes the reaction [the compound inhibits the reaction [Dextran Sulfate results in increased expression of IL1B protein]] (PMID 32470352)
- the compound inhibits the reaction [Acrolein results in increased cleavage of IL1B protein] (PMID 31639409)
- the compound inhibits the reaction [[Arsenic Trioxide co-treated with Lipopolysaccharides] results in increased expression of IL1B protein] (PMID 30660605)
- the compound inhibits the reaction [Dextran Sulfate results in increased expression of IL1B protein] (PMID 32470352)
- the compound inhibits the reaction [Particulate Matter results in increased expression of IL1B protein] (PMID 38237716)
- the compound inhibits the reaction [[sodium arsenite results in increased abundance of Arsenic] which results in increased expression of IL1B protein] (PMID 39657381)
- the compound inhibits the reaction [sodium arsenite results in increased expression of IL1B protein] (PMID 38564859)
- the compound inhibits the reaction [[Zearalenone co-treated with Lipopolysaccharides] results in increased expression of IL1B mRNA] (PMID 31586597)
- the compound inhibits the reaction [[Zearalenone co-treated with Lipopolysaccharides] results in increased expression of IL1B protein modified form] (PMID 31586597)
- celastrol promotes the reaction [the compound inhibits the reaction [Dextran Sulfate results in increased expression of IL6 protein]] (PMID 32470352)
- the compound inhibits the reaction [Dextran Sulfate results in increased expression of IL6 protein] (PMID 32470352)
- the compound inhibits the reaction [Arsenic Trioxide inhibits the reaction [[Glucose co-treated with Lipopolysaccharides] results in increased secretion of INS1 protein]] (PMID 30660605)
- the compound inhibits the reaction [[sodium arsenite results in increased abundance of Arsenic] inhibits the reaction [Glucose results in increased secretion of INS1 protein]] (PMID 39657381)
- the compound inhibits the reaction [Dextran Sulfate results in increased expression of MPO protein] (PMID 32470352)
- [the compound co-treated with celastrol] results in decreased expression of MTOR protein modified form (PMID 32470352)
- the compound inhibits the reaction [[Arsenic Trioxide co-treated with Lipopolysaccharides] results in increased expression of NLRP3 protein] (PMID 30660605)
- the compound inhibits the reaction [Dextran Sulfate results in increased expression of NLRP3 mRNA] (PMID 32470352)
- the compound inhibits the reaction [Particulate Matter results in increased expression of NLRP3 protein] (PMID 38237716)
- the compound inhibits the reaction [[sodium arsenite co-treated with Lipopolysaccharides] results in increased expression of NLRP3 protein] (PMID 35963424)
- the compound inhibits the reaction [[sodium arsenite results in increased abundance of Arsenic] which results in increased expression of NLRP3 protein] (PMID 39657381)
- the compound inhibits the reaction [sodium arsenite results in increased expression of NLRP3 protein] (PMID 38564859)
- the compound inhibits the reaction [sphingosine 1-phosphate results in increased expression of NLRP3 protein] (PMID 37169277)
- the compound promotes the reaction [celastrol inhibits the reaction [Dextran Sulfate results in increased expression of NLRP3 mRNA]] (PMID 32470352)
- the compound inhibits the reaction [[sodium arsenite results in increased abundance of Arsenic] which affects the localization of PDX1 protein] (PMID 39657381)
- the compound inhibits the reaction [[sodium arsenite results in increased abundance of Arsenic] which results in increased expression of PYCARD protein] (PMID 39657381)
- the compound inhibits the reaction [sodium arsenite results in increased expression of PYCARD protein] (PMID 38564859)
- the compound inhibits the reaction [[sodium arsenite co-treated with Lipopolysaccharides] results in increased expression of SERPINH1 protein] (PMID 35963424)
- the compound inhibits the reaction [[sodium arsenite results in increased abundance of Arsenic] which affects the localization of SLC2A2 protein] (PMID 39657381)
- the compound promotes the reaction [celastrol results in decreased expression of SQSTM1 protein] (PMID 32470352)
- celastrol promotes the reaction [the compound inhibits the reaction [Dextran Sulfate results in increased expression of TNF protein]] (PMID 32470352)
- the compound inhibits the reaction [Dextran Sulfate results in increased expression of TNF protein] (PMID 32470352)
- the compound inhibits the reaction [[Zearalenone co-treated with Lipopolysaccharides] results in increased expression of TNF mRNA] (PMID 31586597)
- the compound inhibits the reaction [[Zearalenone co-treated with Lipopolysaccharides] results in increased expression of TNF protein] (PMID 31586597)

Effects on cell and tissue processes:
- [the compound co-treated with celastrol] inhibits the reaction [[Dextran Sulfate results in increased negative regulation of protein serine/threonine kinase activity] which results in decreased AMP-activated protein kinase activity], in Colon (PMID 32470352)
- the compound inhibits the reaction [sodium arsenite results in increased apoptotic process], in Liver (PMID 38564859)
- the compound inhibits the reaction [Lipopolysaccharides results in decreased cellular metabolic process], in Nucleus Pulposus, Cells, Cultured (PMID 37654027)
- the compound inhibits the reaction [sodium arsenite results in increased collagen fibril organization], in Liver (PMID 38564859)
- [the compound co-treated with celastrol] inhibits the reaction [Dextran Sulfate results in increased glutathione metabolic process], in Colon (PMID 32470352)
- [the compound co-treated with celastrol] inhibits the reaction [[Dextran Sulfate results in increased glutathione metabolic process] which results in decreased abundance of Glutathione], in Colon (PMID 32470352)
- the compound inhibits the reaction [[sodium arsenite affects hyaluronan metabolic process] which results in increased abundance of Hyaluronic Acid], in Serum (PMID 38564859)
- the compound inhibits the reaction [sodium arsenite results in increased laminin complex], in Serum (PMID 38564859)
- the compound inhibits the reaction [sodium arsenite results in increased leukocyte migration involved in inflammatory response], in Liver (PMID 38564859)
- celastrol promotes the reaction [the compound inhibits the reaction [Dextran Sulfate results in increased lipid oxidation]], in Colon (PMID 32470352)
- celastrol promotes the reaction [the compound inhibits the reaction [[Dextran Sulfate results in increased lipid oxidation] which results in increased abundance of Malondialdehyde]], in Colon (PMID 32470352)
- the compound inhibits the reaction [Dextran Sulfate results in increased lipid oxidation], in Colon (PMID 32470352)
- the compound inhibits the reaction [[Dextran Sulfate results in increased lipid oxidation] which results in increased abundance of Malondialdehyde], in Colon (PMID 32470352)
- [the compound co-treated with celastrol] inhibits the reaction [Dextran Sulfate results in increased negative regulation of protein serine/threonine kinase activity], in Colon (PMID 32470352)
- the compound inhibits the reaction [[[sodium arsenite results in increased abundance of Arsenic] which results in increased NLRP3 inflammasome complex assembly] which results in increased cleavage of CASP1 protein], in Insulin-Secreting Cells, Cell Line, Tumor (PMID 39657381)
- the compound inhibits the reaction [[[sodium arsenite results in increased abundance of Arsenic] which results in increased NLRP3 inflammasome complex assembly] which results in increased expression of IL18 protein], in Insulin-Secreting Cells, Cell Line, Tumor (PMID 39657381)
- the compound inhibits the reaction [[[sodium arsenite results in increased abundance of Arsenic] which results in increased NLRP3 inflammasome complex assembly] which results in increased expression of IL1B protein], in Insulin-Secreting Cells, Cell Line, Tumor (PMID 39657381)
- the compound inhibits the reaction [[[sodium arsenite results in increased abundance of Arsenic] which results in increased NLRP3 inflammasome complex assembly] which results in increased expression of NLRP3 protein], in Insulin-Secreting Cells, Cell Line, Tumor (PMID 39657381)
- the compound inhibits the reaction [[[sodium arsenite results in increased abundance of Arsenic] which results in increased NLRP3 inflammasome complex assembly] which results in increased expression of PYCARD protein], in Insulin-Secreting Cells, Cell Line, Tumor (PMID 39657381)
- the compound inhibits the reaction [[Arsenic Trioxide co-treated with Lipopolysaccharides] results in decreased plasma membrane organization], in Pancreas, Insulin-Secreting Cells, Cell Line, Tumor (PMID 30660605)
- the compound inhibits the reaction [[Zearalenone co-treated with Lipopolysaccharides] results in increased positive regulation of cell death], in Insulin-Secreting Cells, Cell Line, Tumor (PMID 31586597)
- the compound inhibits the reaction [[Zearalenone co-treated with Lipopolysaccharides] results in increased positive regulation of inflammatory response], in Insulin-Secreting Cells, Cell Line, Tumor (PMID 31586597)
- the compound inhibits the reaction [[Arsenic Trioxide co-treated with Lipopolysaccharides] results in increased pyroptosis], in Pancreas, Insulin-Secreting Cells, Cell Line, Tumor (PMID 30660605)
- the compound inhibits the reaction [sodium arsenite results in increased pyroptosis], in Liver (PMID 38564859)
- the compound inhibits the reaction [Zearalenone results in increased pyroptosis], in Insulin-Secreting Cells, Cell Line, Tumor (PMID 31586597)

Compound: N-(1,2,3,5,6,7-hexahydro-S-indacen-4-ylcarbamoyl)-4-(2-hydroxy-2-propanyl)-2-furansulfonamide (MeSH C000597426)
